mmu-miR-105
Mus musculus, miRTarBase

Content: experimentally tested microRNA to target interactions; genes are those of the organism named

Weak evidence from HITS-CLIP, PMID 21258322 (68):
A830018L16Rik, Abl2, Acat1, Adarb1, Agtrap, Anapc16, Asxl2, Auts2, AY074887, Ca5b, Camk4, Cd300a, Chek2, Chic1, Chrnb4, Cntn2, Coa5, Cxcl11, Ddx11, Diaph2, Dkc1, Elf1, Emc8, Ercc4, Fbxl3,
Gabpb2, Gad2, Glrx2, Glyctk, Grm1, H2-T3, Hecw1, Hpgds, Hyal1, Ifngr2, Kif5b, Lpl, Lrp2bp, Luc7l2, Magt1, Map3k12, Mau2, Mc1r, Mmab, Mob4, Mpp7, Mpv17, Mtif2, Nav1, Nol10,
Npy1r, Ogdh, Pik3c2a, Ppp2r3d, Pwwp2a, Samd8, Slc6a2, Stxbp4, Tmem245, Tmlhe, Tns4, Tprkb, Trim56, Usp45, Ybey, Zfp607b, Zfp866, Zfp882

Weak evidence from HITS-CLIP, PMID 23142080 (1):
Edn1

Weak evidence from HITS-CLIP, PMID 23597149 (1):
- Serpinf2 (serine (or cysteine) peptidase inhibitor, clade F, member 2)

Weak evidence from HITS-CLIP, PMID 25083871 (7):
- Ceacam18 (CEA cell adhesion molecule 18)
- Eif1ad (eukaryotic translation initiation factor 1A domain containing)
- Nfatc3 (nuclear factor of activated T cells, cytoplasmic, calcineurin dependent 3)
- Nhlrc2 (NHL repeat containing 2)
- Ptprg (protein tyrosine phosphatase receptor type G)
- Rasal2 (RAS protein activator like 2)
- Zfp568 (zinc finger protein 568)
